Inositol phosphate metabolism ( Inositol phosphate metabolism )

Organism: Homo sapiens
Source: INOH (Pathway Commons 12) MI0035963; GO: inositol phosphate metabolic process (GO:0043647)

Steps, following the curated links (steps without a link are placed after those that make their inputs):

1. Phosphorylation
Inputs: ATP + 1-Phosphatidyl-1D-myo-inositol
Outputs: ADP + 1-Phosphatidyl-1D-myo-inositol 4-phosphate
Takes place in: cell
Enzyme or catalyst: PIK4CA (PI4KA)
Followed by: step 2

2. Phosphorylation
Inputs: ATP + 1-Phosphatidyl-1D-myo-inositol 4-phosphate
Outputs: ADP + 1-Phosphatidyl-1D-myo-inositol 4,5-bisphosphate
Takes place in: cell
Enzyme or catalyst: PIP5K1C | PIP5K1B | PIP5K1A
Followed by: step 5, step 17, step 16

3. Phosphorylation
Inputs: 1-Phosphatidyl-1D-myo-inositol 5-phosphate + ATP
Outputs: ADP + 1-Phosphatidyl-1D-myo-inositol 4,5-bisphosphate
Takes place in: cell
Enzyme or catalyst: PIP5K2C (PIP4K2C) | PIP5K2B (PIP4K2B) | PIP5K2A (PIP4K2A)
Followed by: step 5, step 17, step 16

4. Dephosphorylation reaction
Inputs: 1-Phosphatidyl-1D-myo-inositol-3,4,5-trisphosphate + H2O
Outputs: Orthophosphate + 1-Phosphatidyl-1D-myo-inositol 4,5-bisphosphate
Takes place in: cell
Enzyme or catalyst: PTEN
Followed by: step 5, step 17, step 16

5. Hydrolysis
Inputs: 1-Phosphatidyl-1D-myo-inositol 4,5-bisphosphate + H2O
Outputs: 1D-myo-Inositol 1,4,5-trisphosphate + D-1,2-Diacyl-glycerol
Takes place in: cell
Enzyme or catalyst: PLCB4 | PLCB3 | PLCG2 | PLCD1 | PLCD3 | PLCB1 | PLCE1 | PLCB2 | PLCD4 | PLCZ1 | PLCG1
Where:
  D-1,2-Diacyl-glycerol = 1,2-diacyl-sn-glycerol
Followed by: step 14, step 6

6. Phosphorylation
Inputs: 1D-myo-Inositol 1,4,5-trisphosphate + ATP
Outputs: ADP + 1D-myo-Inositol 1,3,4,5-tetrakisphosphate
Takes place in: cell
Enzyme or catalyst: ITPKB | ITPKA
Followed by: step 7

7. Dephosphorylation reaction
Inputs: H2O + 1D-myo-Inositol 1,3,4,5-tetrakisphosphate
Outputs: Orthophosphate + 1D-myo-Inositol 1,3,4-trisphosphate
Takes place in: cell
Enzyme or catalyst: INPPL1 | INPP5A | INPP5B
Followed by: step 8

8. Dephosphorylation reaction
Inputs: H2O + 1D-myo-Inositol 1,3,4-trisphosphate
Outputs: 1D-myo-Inositol 3,4-bisphosphate + Orthophosphate
Takes place in: cell
Enzyme or catalyst: INPP1
Followed by: step 9

9. Dephosphorylation reaction
Inputs: 1D-myo-Inositol 3,4-bisphosphate + H2O
Outputs: Orthophosphate + 1D-myo-Inositol 3-phosphate
Takes place in: cell
Enzyme or catalyst: INPP4A | INPP4B
Followed by: step 10

10. Dephosphorylation reaction
Inputs: H2O + 1D-myo-Inositol 3-phosphate
Outputs: myo-Inositol + Orthophosphate
Takes place in: cell
Enzyme or catalyst: IMPA1 | IMPA2
Followed by: step 20

11. Dephosphorylation reaction
Inputs: H2O + 1D-myo-Inositol 1,4,5-trisphosphate
Outputs: Orthophosphate + 1D-myo-Inositol 1,4-bisphosphate
Takes place in: cell
Enzyme or catalyst: INPPL1 | INPP5B | INPP5A
Followed by: step 12

12. Dephosphorylation reaction
Inputs: 1D-myo-Inositol 1,4-bisphosphate + H2O
Outputs: 1D-myo-Inositol 4-phosphate + Orthophosphate
Takes place in: cell
Enzyme or catalyst: INPP1
Followed by: step 13

13. Dephosphorylation reaction
Inputs: H2O + 1D-myo-Inositol 4-phosphate
Outputs: Orthophosphate + myo-Inositol
Takes place in: cell
Enzyme or catalyst: IMPA2 | IMPA1
Followed by: step 20

14. Phosphorylation
Inputs: 1D-myo-Inositol 1,4,5-trisphosphate + ATP
Outputs: ADP + 1D-myo-inositol 1,4,5,6-tetrakisphosphate
Takes place in: cell
Enzyme or catalyst: IPMK
Followed by: step 15

15. Phosphorylation
Inputs: 1D-myo-inositol 1,4,5,6-tetrakisphosphate + ATP
Outputs: 1D-myo-inositol 1,3,4,5,6-pentakisphosphate + ADP
Takes place in: cell
Enzyme or catalyst: IPMK
Where:
  1D-myo-inositol 1,3,4,5,6-pentakisphosphate = myo-inositol 1,3,4,5,6-pentakisphosphate

16. Phosphorylation
Inputs: 1-Phosphatidyl-1D-myo-inositol 4,5-bisphosphate + ATP
Outputs: ADP + 1-Phosphatidyl-1D-myo-inositol-3,4,5-trisphosphate
Takes place in: cell
Enzyme or catalyst: PIK3CD | PIK3CG | PIK3CA | PIK3CB
Regulated by: PIK3R5

17. Dephosphorylation reaction
Inputs: H2O + 1-Phosphatidyl-1D-myo-inositol 4,5-bisphosphate
Outputs: Orthophosphate + 1-Phosphatidyl-1D-myo-inositol 4-phosphate
Takes place in: cell
Enzyme or catalyst: SYNJ2 | OCRL | SYNJ1

18. Isomerization
Inputs: D-Glucose 6-phosphate
Outputs: 1D-myo-Inositol 1-phosphate
Takes place in: cell
Enzyme or catalyst: ISYNA1
Where:
  D-Glucose 6-phosphate = D-glucopyranose 6-phosphate
Followed by: step 19

19. Dephosphorylation reaction
Inputs: 1D-myo-Inositol 1-phosphate + H2O
Outputs: myo-Inositol + Orthophosphate
Takes place in: cell
Enzyme or catalyst: IMPA1 | IMPA2
Followed by: step 20

20. Oxidation/reduction
Inputs: O2 + myo-Inositol
Outputs: H2O + D-Glucuronic acid
Takes place in: cell
Enzyme or catalyst: ALDRL6 (MIOX)

21. Phosphorylation
Inputs: ATP + 1-Phosphatidyl-1D-myo-inositol
Outputs: 1-Phosphatidyl-1D-myo-inositol 3-phosphate + ADP
Takes place in: cell
Enzyme or catalyst: PIK3C2A | PIK3C3

Members (42): IMPA1, IMPA2, INPP1, INPP4A, INPP4B, INPP5A, INPP5B, INPPL1, IPMK, ISYNA1, ITPKA, ITPKB, MIOX, OCRL, PI4KA, PIK3C2A, PIK3C3, PIK3CA, PIK3CB, PIK3CD, PIK3CG, PIK3R5, PIP4K2A, PIP4K2B, PIP4K2C, PIP5K1A, PIP5K1B, PIP5K1C, PLCB1, PLCB2, PLCB3, PLCB4, PLCD1, PLCD3, PLCD4, PLCE1, PLCG1, PLCG2, PLCZ1, PTEN, SYNJ1, SYNJ2